# VIC Superfamily (Transporter Classification Database)

Chang A.B., Lin R., Studley W.K., Tran C.V., Saier M.H. Jr. 2004. Phylogeny as a Guide to Structure and Function of Membrane Transport Proteins. Mol Membr Biol. 21(3):171-81.
1.A.1 - The Voltage-gated Ion Channel (VIC) Superfamily
1.A.2 - Inward Rectifier K+ Channel (IRK-C) Family
1.A.3 - The Ryanodine-Inositol 1,4,5-triphosphate Receptor Ca2+ Channel (RIR-CaC) Family
1.A.4 - The Transient Receptor Potential Ca2+ Channel (TRP-CC) Family
1.A.5 - The Polycystin Cation Channel (PCC) Family
2.A.38 - The K+ Transporter (Trk) Family